1,4-alpha-D-glucan:1,4-alpha-D-glucan 4-alpha-D-glycosyltransferase
KEGG reaction R06069

[Equation]
1,4-alpha-D-Glucan + n D-Glucose <=> n Maltose

[Compounds]
  D-Glucose (C00031, C6H12O6)

[Enzymes]
  4-alpha-glucanotransferase (EC 2.4.1.25)

[Comment]
  Same as: R05196
